MNXR191207: (S)-methylmalonyl-CoA hydrolase

Reaction: methylmalonyl-CoA + H2O = methylmalonate + H(+) + CoA
Mass and charge balanced.
Compounds:
- methylmalonyl-CoA (MNXM1107905; chebi:59916), C25H35N7O19P3S, charge -5, SMILES CC(C(=O)[O-])C(=O)SCCNC(=O)CCNC(=O)[C@H](O)C(C)(C)COP(=O)([O-])OP(=O)([O-])OC[C@H]1O[C@@H](N2C=NC3=C2N=CN=C3N)[C@H](O)[C@@H]1OP(=O)([O-])[O-]
- H2O (WATER; mnx:WATER), H2O, charge 0, SMILES [H]O[H]
- methylmalonate (MNXM1572; chebi:17453), C4H4O4, charge -2, SMILES CC(C(=O)[O-])C(=O)[O-]
- H(+) (MNXM1; mnx:PROTON), H, charge 1, SMILES [H+]
- CoA (MNXM727276; chebi:57287), C21H32N7O16P3S, charge -4, SMILES CC(C)(COP(=O)([O-])OP(=O)([O-])OC[C@H]1O[C@@H](N2C=NC3=C2N=CN=C3N)[C@H](O)[C@@H]1OP(=O)([O-])[O-])[C@@H](O)C(=O)NCCC(=O)NCCS
EC numbers: 3.1.2.17 ((S)-methylmalonyl-CoA hydrolase); 3.1.2.20 (acyl-CoA hydrolase)

The same reaction in each source database:
- SABIO-RK 11293: H2O + 2-Methylmalonyl-CoA = Coenzyme A + Methylmalonate
